[eIF5A protein]-L-lysine (cpd41813) in ModelSEED biochemistry

Consumed in:
- Spermidine + [eIF5A protein]-L-lysine <=> 1,3-Propanediamine + [eIF5A protein]-deoxyhypusine (rxn50169)
- [eIF5A protein]-L-lysine + [deoxyhypusine synthase]-N-(4-aminobutylidene)-L-lysine <=> [deoxyhypusine synthase]-L-lysine + [eIF5A protein]-N-(4-aminobutylidene)-L-lysine (rxn53398)